RHEA:84759: (2E,4E,8Z,11Z,14Z,17Z)-eicosahexaenoyl-CoA + NADPH + H(+) = (3E,8Z,11Z,14Z,17Z)-eicosapentaenoyl-CoA + NADP(+)

Participants:
- (2E,4E,8Z,11Z,14Z,17Z)-eicosahexaenoyl-CoA [(2E,4E,8Z,11Z,14Z,17Z)-icosahexaenoyl-CoA(4−)]: CHEBI:233701; formula C41H58N7O17P3S, charge -4; SMILES CC/C=C\C/C=C\C/C=C\C/C=C\CC/C=C/C=C/C(=O)SCCNC(=O)CCNC(=O)[C@H](O)C(C)(C)COP(=O)([O-])OP(=O)([O-])OC[C@H]1O[C@@H](n2cnc3c(N)ncnc32)[C@H](O)[C@@H]1OP(=O)([O-])[O-]
- NADPH [NADPH(4−)]: CHEBI:57783; formula C21H26N7O17P3, charge -4; SMILES NC(=O)C1=CN([C@@H]2O[C@H](COP(=O)([O-])OP(=O)([O-])OC[C@H]3O[C@@H](n4cnc5c(N)ncnc54)[C@H](OP(=O)([O-])[O-])[C@@H]3O)[C@@H](O)[C@H]2O)C=CC1
- H(+) [hydron]: CHEBI:15378; formula H, charge 1; SMILES [H+]
- (3E,8Z,11Z,14Z,17Z)-eicosapentaenoyl-CoA [(3E,8Z,11Z,14Z,17Z)-icosapentaenoyl-CoA(4−)]: CHEBI:233702; formula C41H60N7O17P3S, charge -4; SMILES CC/C=C\C/C=C\C/C=C\C/C=C\CCC/C=C/CC(=O)SCCNC(=O)CCNC(=O)[C@H](O)C(C)(C)COP(=O)([O-])OP(=O)([O-])OC[C@H]1O[C@@H](n2cnc3c(N)ncnc32)[C@H](O)[C@@H]1OP(=O)([O-])[O-]
- NADP(+) [NADP(3−)]: CHEBI:58349; formula C21H25N7O17P3, charge -3; SMILES NC(=O)c1ccc[n+]([C@@H]2O[C@H](COP(=O)([O-])OP(=O)([O-])OC[C@H]3O[C@@H](n4cnc5c(N)ncnc54)[C@H](OP(=O)([O-])[O-])[C@@H]3O)[C@@H](O)[C@H]2O)c1
Reaction SMILES (left to right): CC/C=C\C/C=C\C/C=C\C/C=C\CC/C=C/C=C/C(=O)SCCNC(=O)CCNC(=O)[C@H](O)C(C)(C)COP(=O)([O-])OP(=O)([O-])OC[C@H]1O[C@@H](N2C=NC3=C2N=CN=C3N)[C@H](O)[C@@H]1OP(=O)([O-])[O-].NC(=O)C1=CN([C@@H]2O[C@H](COP(=O)([O-])OP(=O)([O-])OC[C@H]3O[C@@H](N4C=NC5=C4N=CN=C5N)[C@H](OP(=O)([O-])[O-])[C@@H]3O)[C@@H](O)[C@H]2O)C=CC1.[H+]>>CC/C=C\C/C=C\C/C=C\C/C=C\CCC/C=C/CC(=O)SCCNC(=O)CCNC(=O)[C@H](O)C(C)(C)COP(=O)([O-])OP(=O)([O-])OC[C@H]1O[C@@H](N2C=NC3=C2N=CN=C3N)[C@H](O)[C@@H]1OP(=O)([O-])[O-].NC(=O)C1=CC=C[N+]([C@@H]2O[C@H](COP(=O)([O-])OP(=O)([O-])OC[C@H]3O[C@@H](N4C=NC5=C4N=CN=C5N)[C@H](OP(=O)([O-])[O-])[C@@H]3O)[C@@H](O)[C@H]2O)=C1
Status: preliminary, chemically balanced.
Comment: Inferred from experimental evidence in parent RHEA:45912.
Specific form of: a (2E,4E)-dienoyl-CoA + NADPH + H(+) = a 4,5-saturated-(3E)-enoyl-CoA + NADP(+) (RHEA:45912)

Literature: PMID:10760462, PMID:35951481
